Synthesis and degradation of ketone bodies in an organism that the file does not name
Subsystem of Published model mus_musculus, a genome-scale metabolic model of an organism that the file does not name. It holds 7 reactions.
The model file names no subsystems; reactions are grouped by the subsystem or pathway that their identifiers have in BiGG, VMH, KEGG or MetaCyc, so a group may be only a fragment of its pathway.

reaction | equation | compartment | EC | gene rule | PMID
(R)-3-Hydroxybutanoate:NAD+ oxidoreductase | NAD+_mt [mitochondria] + (R)-3-Hydroxybutanoate_mt [mitochondria] <-> NADH_mt [cytosol] + H+_mt [cytosol] + Acetoacetate_mt [cytosol] | several | - | - | -
Succinyl-CoA:3-oxo-acid CoA-transferase | Succinyl-CoA_mt [mitochondria] + Acetoacetate_mt [cytosol] <-> Succinate_mt [mitochondria] + Acetoacetyl-CoA_mt [mitochondria] | several | - | - | -
(S)-3-Hydroxy-3-methylglutaryl-CoA acetoacetyl-CoA-lyase | H2O_mt [cytosol] + Acetyl-CoA_mt [mitochondria] + Acetoacetyl-CoA_mt [mitochondria] -> CoA_mt [mitochondria] + (S)-3-Hydroxy-3-methylglutaryl-CoA_mt [mitochondria] | several | - | - | -
(S)-3-Hydroxy-3-methylglutaryl-CoA acetoacetate-lyase | (S)-3-Hydroxy-3-methylglutaryl-CoA_mt [mitochondria] -> Acetyl-CoA_mt [mitochondria] + Acetoacetate_mt [cytosol] | several | - | - | -
(R)-3-Hydroxybutanoate:NAD+ oxidoreductase | (R)-3-Hydroxybutanoate <-> NADH + H+ + Acetoacetate | cytosol | - | - | -
Succinyl-CoA:3-oxo-acid CoA-transferase | Succinyl-CoA + Acetoacetate <-> Succinate + Acetoacetyl-CoA | cytosol | - | - | -
(S)-3-Hydroxy-3-methylglutaryl-CoA acetoacetyl-CoA-lyase | H2O + Acetyl-CoA + Acetoacetyl-CoA -> (S)-3-Hydroxy-3-methylglutaryl-CoA | cytosol | - | - | -